# (R)-3-amino-2-methylpropionate---pyruvate transaminase
EC 2.6.1.40
Class: Transferases > Transferring nitrogenous groups > Transaminases
Systematic name: (R)-3-amino-2-methylpropanoate:pyruvate aminotransferase
Also called: D-3-aminoisobutyrate---pyruvate transaminase; beta-aminoisobutyrate-pyruvate aminotransferase; D-3-aminoisobutyrate-pyruvate aminotransferase; D-3-aminoisobutyrate-pyruvate transaminase; (R)-3-amino-2-methylpropionate transaminase; D-beta-aminoisobutyrate:pyruvate aminotransferase

Reaction
  (R)-3-amino-2-methylpropanoate + pyruvate = 2-methyl-3-oxopropanoate + L-alanine

Reactions in KEGG
  (R)-3-Amino-2-methylpropanoate + Pyruvate <=> 2-Methyl-3-oxopropanoate + L-Alanine (R02050)

Substrates
  (R)-3-amino-2-methylpropanoate; pyruvate

Products
  2-methyl-3-oxopropanoate; L-alanine

Pathways
  Valine, leucine and isoleucine degradation (map00280)

Comment
  The two enantiomers of the 2-methyl-3-oxopropanoate formed by the enzyme interconvert by enolization, so that this enzyme, together with EC 2.6.1.22, (S)-3-amino-2-methylpropionate transaminase, provide a route for interconversion of the enantiomers of 3-amino-2-methylpropanoate.

Orthologs
  alanine-glyoxylate transaminase / (R)-3-amino-2-methylpropionate-pyruvate transaminase (AGXT2, K00827): human AGXT2; Arabidopsis AGT3, PYD4, AGT2

History
  EC 2.6.1.40 created 1972 (EC 2.6.1.61 created 1982, incorporated 2004) modified 2004

References
  Kakimoto Y et al. D-beta-aminoisobutyrate:pyruvate aminotransferase in mammalian liver and excretion of beta-aminoisobutyrate by man. J Biol Chem 244:335-40 (1969) PMID:5773299
  Tamaki N et al. Purification, properties, and sequencing of aminoisobutyrate aminotransferases from rat liver. Methods Enzymol 324:376-89 (2000) PMID:10989446
